EC 3.6.1.29, bis(5'-adenosyl)-triphosphatase (SABIO-RK enzyme)
Other names: P1,P3-bis(5'-adenosyl)-triphosphate adenylohydrolase; dinucleosidetriphosphatase; diadenosine 5,5-P1,P3-triphosphatase; 1-P,3-P-bis(5'-adenosyl)-triphosphate adenylohydrolase
Class: Hydrolases > Acting on acid anhydrides > In phosphorous-containing anhydrides

Reactions measured:
- H2O + P1,P2-Bis(5'-adenosyl) triphosphate <-> ADP + AMP
- H2O + P1,P3-Bis(5'-adenosyl) triphosphate <-> ADP + AMP
- H2O + Adenosine-5'-phosphoimidazolide <-> AMP + Imidazole
- H2O + Adenosine-5'-phospho-N-methylimidazolide <-> AMP + N-Methylimidazole
- H2O + P1,P4-Bis(5'-adenosyl) tetraphosphate <-> ATP + AMP